AMAC;DMT;SLC
Organism: Homo sapiens
Source: Almen2009, classes

Members (5):
SLC35G2, SLC35G3, SLC35G4, SLC35G5, SLC35G6